# Flumethasone
KEGG compound C14479
Also called: 6alpha,9-Difluoro-11beta,17,21-trihydroxy-16alpha-methylpregna-1,4-diene-3,20-dione

Properties
* Formula: C22H28F2O5
* Exact mass: 410.1905
* Mol weight: 410.45

Comment
* Same as: D04208

Cross-references
* CAS: 2135-17-3
* PubChem: 17395479
* ChEBI: 34764
* J-GLOBAL: J7.332F
